MNXR193803: reaction in the MetaNetX namespace

Reaction: beta-D-GlcNAc-(1->3)-beta-L-Rha-(1->4)-alpha-D-GlcNAc-PP-Und + phosphoenolpyruvate = beta-D-GlcNAc46Pyr-(1->3)-beta-L-Rha-(1->4)-alpha-D-GlcNAc-PP-Und + phosphate
Mass and charge balanced.
EC numbers: 2.5.1

The same reaction in each source database:
- MetaCyc RXN-22298: phosphoenolpyruvate + beta-D-GlcNAc-(1->3)-beta-L-Rha-(1->4)-alpha-D-GlcNAc-PP-Und => beta-D-GlcNAc46Pyr-(1->3)-beta-L-Rha-(1->4)-alpha-D-GlcNAc-PP-Und + phosphate
